ravoxertinib
Homo sapiens, Comparative Toxicogenomics Database, MeSH C000619637

Ravoxertinib results in increased phosphorylation of protein:
- MAPK1, MAPK3 (PMID 31962201)

Interactions in context:
- SRPIN340 inhibits the reaction [ravoxertinib results in increased phosphorylation of MAPK1 protein] (PMID 31962201)
- SRPIN340 inhibits the reaction [ravoxertinib results in increased phosphorylation of MAPK3 protein] (PMID 31962201)

Effects on cell and tissue processes:
- [SRPIN340 co-treated with ravoxertinib] results in decreased cellular metabolic process, in Jurkat Cells (PMID 31962201)
- [SRPIN340 co-treated with ravoxertinib] results in decreased cellular metabolic process, in T-Lymphocytes, Cell Line, Tumor (PMID 31962201)
